Organism: Homo sapiens
Source: scConnect, family

Members (3):
1. NR1H2, NR1H3, NR1H4

Category: 1H. Liver X receptor-like receptors